Curated chemical-gene interactions, Comparative Toxicogenomics Database
Organism: Danio rerio

The compound results in decreased expression of mRNA:
- atf4a, atf6, ddit3, eif2ak3, ern1, xbp1 (PMID 37586115)
- cyp17a1, cyp19a1a, esr1, esr2a, hsd3b (PMID 31048237)
- pkma (PMID 39855486)

The compound results in decreased activity of protein:
- esr1, esr2a, esr2b (PMID 25106122)

The compound results in increased expression of mRNA:
- cat, cyp11a1.1 (PMID 31048237)

The compound results in decreased expression of protein:
- th (PMID 31048237)

Interactions in context:
- the compound results in increased expression of and results in increased phosphorylation of AKT1 protein (PMID 30641053)
- the compound inhibits the reaction [bavachin results in increased expression of ATF4A mRNA] (PMID 37586115)
- the compound inhibits the reaction [bavachin results in increased expression of ATF6 mRNA] (PMID 37586115)
- the compound inhibits the reaction [[bisphenol A co-treated with bisphenol B co-treated with bisphenol F co-treated with bisphenol AF] results in increased expression of CYP19A1B mRNA] (PMID 37418940)
- the compound inhibits the reaction [bisphenol A results in increased expression of CYP19A1B mRNA] (PMID 22006313, 25583509, 28407500)
- the compound inhibits the reaction [bisphenol F results in increased expression of CYP19A1B mRNA] (PMID 28407500)
- the compound inhibits the reaction [Dihydrotestosterone results in increased expression of CYP19A1B mRNA] (PMID 25583509)
- the compound inhibits the reaction [[ESR1 protein co-treated with bisphenol AF] results in increased expression of CYP19A1B mRNA] (PMID 27047331)
- the compound inhibits the reaction [[ESR1 protein co-treated with bisphenol A] results in increased expression of CYP19A1B mRNA] (PMID 27047331)
- the compound inhibits the reaction [[ESR1 protein co-treated with Norethindrone] results in increased expression of CYP19A1B protein] (PMID 27245768)
- the compound inhibits the reaction [[ESR2A protein co-treated with Norethindrone] results in increased expression of CYP19A1B protein] (PMID 27245768)
- the compound inhibits the reaction [[ESR2B protein co-treated with Norethindrone] results in increased expression of CYP19A1B protein] (PMID 27245768)
- the compound inhibits the reaction [Estradiol results in increased expression of CYP19A1B mRNA] (PMID 22006313, 37418940)
- the compound inhibits the reaction [bavachin results in increased expression of DDIT3 mRNA] (PMID 37586115)
- the compound inhibits the reaction [bavachin results in increased expression of EIF2AK3 mRNA] (PMID 37586115)
- the compound inhibits the reaction [bavachin results in increased expression of ERN1 mRNA] (PMID 37586115)
- the compound inhibits the reaction [bisphenol A results in increased expression of ESR1 mRNA] (PMID 26653335)
- the compound inhibits the reaction [bisphenol S results in increased expression of FSHB mRNA] (PMID 26653335)
- [Fadrozole co-treated with the compound] inhibits the reaction [bisphenol F results in increased expression of GNRH3 mRNA] (PMID 30893755)
- the compound inhibits the reaction [bisphenol A results in increased expression of GNRH3 mRNA] (PMID 26653335)
- the compound inhibits the reaction [bisphenol S results in increased expression of GNRH3 mRNA] (PMID 26653335)
- the compound inhibits the reaction [bisphenol A results in increased expression of IFNG1 mRNA] (PMID 29195089)
- the compound inhibits the reaction [4,4'-bisphenol F results in increased expression of IL1B mRNA] (PMID 29195089)
- the compound inhibits the reaction [bisphenol A results in increased expression of IL1B mRNA] (PMID 29195089)
- the compound inhibits the reaction [bisphenol S results in increased expression of IL1B mRNA] (PMID 29195089)
- the compound inhibits the reaction [bisphenol A results in increased expression of IL6 mRNA] (PMID 29195089)
- the compound inhibits the reaction [bisphenol S results in increased expression of IL6 mRNA] (PMID 29195089)
- [Fadrozole co-treated with the compound] inhibits the reaction [bisphenol F results in increased expression of KISS1 mRNA] (PMID 30893755)
- the compound inhibits the reaction [bisphenol A results in increased expression of KISS1 mRNA] (PMID 26653335)
- the compound inhibits the reaction [bisphenol F results in increased expression of KISS1 mRNA] (PMID 30893755)
- the compound inhibits the reaction [bisphenol A results in increased expression of LDHA protein] (PMID 39855486)
- the compound inhibits the reaction [bisphenol A results in decreased expression of LDHBA mRNA] (PMID 39855486)
- the compound inhibits the reaction [bisphenol A results in decreased expression of PFKFB2A mRNA] (PMID 39855486)
- the compound inhibits the reaction [bisphenol A results in decreased expression of PKM protein] (PMID 39855486)
- the compound inhibits the reaction [bisphenol A results in increased expression of PYGL mRNA] (PMID 39855486)
- the compound inhibits the reaction [bisphenol A results in increased expression of TNFA mRNA] (PMID 29195089)
- the compound inhibits the reaction [bisphenol S results in increased expression of TNFA mRNA] (PMID 29195089)
- [Fadrozole co-treated with the compound] inhibits the reaction [bisphenol F results in increased expression of VTG1 mRNA] (PMID 30893755)
- the compound inhibits the reaction [bavachin results in increased expression of XBP1 mRNA] (PMID 37586115)

Effects on cell and tissue processes:
- the compound inhibits the reaction [bavachin results in increased cell death], in Oocytes, Cells, Cultured (PMID 37586115)
- the compound inhibits the reaction [[bavachin affects cellular calcium ion homeostasis] which results in increased abundance of Calcium], in Oocytes, Cells, Cultured (PMID 37586115)
- the compound inhibits the reaction [8-methylbenzanthracene results in decreased embryo development], in Embryo, Nonmammalian (PMID 36585251)
- the compound inhibits the reaction [Diethylstilbestrol affects embryo development], in Embryo, Nonmammalian, Yolk Sac (PMID 33429043)
- the compound inhibits the reaction [[bisphenol A results in decreased memory] which results in decreased exploration behavior] (PMID 34808222)
- the compound inhibits the reaction [[bisphenol S results in decreased memory] which results in decreased exploration behavior] (PMID 34808222)
- the compound results in decreased exploration behavior (PMID 31048237)
- the compound affects female courtship behavior (PMID 31048237)
- the compound inhibits the reaction [bisphenol A affects growth plate cartilage chondrocyte development], in Embryo, Nonmammalian, Facial Bones (PMID 33548570)
- the compound inhibits the reaction [bisphenol A results in decreased memory] (PMID 34808222)
- the compound inhibits the reaction [bisphenol S results in decreased memory] (PMID 34808222)
- the compound affects oocyte development, in Ovary (PMID 31048237)
- the compound inhibits the reaction [bavachin results in decreased oocyte maturation], in Oocytes, Cells, Cultured (PMID 37586115)
- the compound results in decreased oocyte maturation, in Ovary (PMID 31048237)
- [the compound results in decreased oocyte maturation] which results in increased primary oocyte stage, in Ovary (PMID 31048237)
- the compound results in decreased oviposition, in Ovum (PMID 31048237)
- the compound inhibits the reaction [Diethylstilbestrol affects pericardium development], in Embryo, Nonmammalian, Pericardium (PMID 33429043)
- the compound results in increased positive regulation of heart rate, in Embryo, Nonmammalian (PMID 29065151)
- G36 compound inhibits the reaction [the compound results in increased positive regulation of heart rate], in Embryo, Nonmammalian (PMID 29065151)
- GPER1 protein affects the reaction [the compound results in increased positive regulation of heart rate], in Embryo, Nonmammalian (PMID 29065151)

Compound: Fulvestrant (MeSH D000077267)
